Relations of Homo sapiens DCAF1 in Comparative Toxicogenomics Database, through Pathway Commons

DCAF1 is affected by 2,3,7,8-tetrachlorodibenzodioxine [PMID 22574217]; 2,4,6-tribromophenol [PMID 31675489]; 2,4-dibromophenyl 2,4,6-tribromophenyl ether [PMID 31675489]; FR900359 [PMID 37730182]; PhIP [PMID 20816883]; aristolochic acid A [PMID 33212167]; benzo[a]pyrene [PMID 22316170]; benzo[a]pyrene diol epoxide I [PMID 19150397]; bisphenol A [PMID 31601247]; butanal [PMID 26079696]; caffeine [PMID 35688186]; ethyl methanesulfonate [PMID 23649840]; ivermectin [PMID 32959892]; methotrexate [PMID 24449571]; methyl methanesulfonate [PMID 23649840]; pentanal [PMID 26079696]; titanium dioxide [PMID 34973136]; valproic acid [PMID 28001369].